L-serine:NADP+ 3-oxidoreductase
KEGG reaction R06126

## Equation
L-Serine + NADP+ <=> 2-Aminomalonate semialdehyde + NADPH + H+

## Compounds
  NADPH (C00005, C21H30N7O17P3)
  NADP+ (C00006, C21H29N7O17P3)
  L-Serine (C00065, C3H7NO3)
  H+ (C00080, H)
  2-Aminomalonate semialdehyde (C11822, C3H5NO3)

## Substrate-product pairs
  NADPH / NADP+ (RC00001)
  L-Serine / 2-Aminomalonate semialdehyde (RC00099)

## Enzymes
  serine 3-dehydrogenase (NADP+) (EC 1.1.1.276)

## Comment
  the first step of two-step reaction (see R10984, R06126+R06830)

## Cross-references
  RHEA: 21599
